SynGO synapse annotation of Rplp0
Organism: Rattus norvegicus
Type: Gene Ontology causal activity model
Rationale: 18/5/2018 Pim rule: NAS_CPLX_1 rationale: Ribosomes are present in the axonal compartment (Fig.1, RL22 used as marker protein using the RiboTag mouse line; electron and fluorescence microscopy) and protein translation is shown to occur in this compartment (PMID:27321671). RLA0 is a generally accepted constituent of the ribosome. No functions of RLA0 are known independent from the ribosomal complex. Inference to term "ribosome (GO:0005840)" part_of "presynapse (GO:0098793)" is trivial. C_ref CC: SynGO ID #1681 ("presynaptic ribosome") P_inf CC: SynGO ID #617 P_inf CC additional: - Bayes et al.(2012), PMID:23071613, TableS1, prep:psd - Collins et al.(2006), PMID:16635246, consensus, prep:psd - Distler et al.(2014), PMID:25211037, Table S1, prep:synapse Complex membership: RLA0 protein is a fixed member of the 60S ribosomal subunit complex. - Shown in crystal structure (PMID:28138070, see Fig.1, name: uL10) - GO annotations to "structural constituent of ribosome (GO:0003735)" (ISO and IEA). Experimental description: "In brief, in the original method, forebrains of 30 days old untreated rats were homogenized in homogenization buffer ..". P. 988
Gene products: Rplp0

Annotated activities:
1. activity of Rplp0 [PMID 14532281]
   occurs in: ribosome (part of presynapse) [PMID 14532281]